Automatic matches of the figure's words to Homo sapiens gene names (unchecked): STMN2, IMP3, G3BP1

Caption: Overview of TDP-43 nuclear/cytoplasmic localization and its links to cytoplasmic aggregation and nuclear loss of function in pre-mRNA splicing. In the nucleus, TDP-43 accumulates at GU-rich sequences primarily within the distal introns of thousands of genes, where it acts to modulate splicing. The loss of nuclear TDP-43, triggered by nuclear clearance or disease-causing mutations, unmasks cryptic splice sites that permit the aberrant inclusion of cryptic exons within mRNA. For example, the aberrant inclusion of the STMN2 cryptic exon 2a generates a premature poly-adenylation start site, resulting in the synthesis of non-functional truncated stathmin-2 protein and loss of its crucial function in axonal regeneration. The predominantly nuclear localization of TDP-43 at steady state results from its active nuclear import via importin α and importin β and export via passive diffusion through nuclear pore complexes. In disease, accumulating cytoplasmic TDP-43 forms progressively insoluble aggregates, through a pathway that can proceed by both SG-dependent and -independent pathways. Both TDP-43 aggregates and SGs sequester importins and nucleoporins, which may hamper TDP-43 nuclear re-import. Clearance of cytoplasmic TDP-43 aggregates is mediated by multiple pathways, including via chaperones, autophagy, the ubiquitin–proteasome system (UPS), and endocytosis. For references, see text
Paper: Emerging Therapies and Novel Targets for TDP-43 Proteinopathy in ALS/FTD. Lindsey R. Hayes, et al. Neurotherapeutics. 2022 Jul;19(4):1061-1084. PMC9587158, F1
Pathway figure: Emerging Therapies and Novel Targets for TDP-43 Proteinopathy in ALS/FTD
